MNXR178429: RXN0-4481.c

Reaction: G6274-MONOMER (MNXM521720) + (S)-allantoin (MNXM91795) = MONOMER0-2221 (MNXM570869)
Not balanced or not checked.
Compounds:
- G6274-MONOMER (MNXM521720; seedM:cpd29264)
- (S)-allantoin (MNXM91795; chebi:15678), C4H6N4O3, charge 0, SMILES NC(=O)N[C@H]1NC(=O)NC1=O
- MONOMER0-2221 (MNXM570869; seedM:cpd29373)

The same reaction in each source database:
- ModelSEED rxn28659 (RXN0-4481.c): (S)(+)-Allantoin + G6274-MONOMER = MONOMER0-2221
